Sodium channel inhibition leading to reduced survival
Adverse outcome pathway 91, AOP-Wiki. Short name: sodium channel inhibition 1

Abstract:
Pharmaceuticals designed as anti-arrhythmics, anti-epileptics and some anti-depressants inhibit voltage-gated sodium channels (NaV1) to prevent or diminish action potentials. Natural toxins, such as tetrodotoxin, act in the same manner as a defensive or predatory venom. In neuro-muscular junctions, acetyl choline is released from the neuron, enters the synaptic cleft, and binds nicotinic acetylcholine receptors on the post-synaptic muscle fiber, causing a slight local depolarization. Sodium channels open in response to this depolarization, allowing sodium ions to enter the cell, causing rapid depolarization and the initiation of an action potential. Depolarization of the muscle fiber triggers calcium channels to release calcium ions from internal stores. The flood of calcium ions causes the muscle fiber to contract. Inhibition of sodium channels has a direct effect on muscle contraction. In fish and other aquatic organisms, exposure to sodium channel inhibitors results in slower swimming speeds and reduced feeding.

Events in order:
1. Molecular initiating event: Inhibition, sodium channel [molecular level]
2. Key event: Reduced, swimming speed [individual level]
3. Key event: Decreased, Sodium conductance 1 [cellular level]
4. Adverse outcome: Reduced, feeding 1 [individual level]
5. Adverse outcome: Increased, predation [population level]
6. Adverse outcome: Reduced, survival [population level]

Causal links:
- Inhibition, sodium channel leads to Decreased, Sodium conductance 1 (adjacent, evidence high)
- Reduced, swimming speed leads to Reduced, feeding 1 (adjacent)
- Reduced, swimming speed leads to Increased, predation (adjacent)
- Increased, predation leads to Reduced, survival (adjacent)
- Decreased, Sodium conductance 1 leads to Reduced, swimming speed (non-adjacent, evidence moderate)
- Reduced, feeding 1 leads to Increased, predation (non-adjacent)
- Reduced, feeding 1 leads to Reduced, survival (non-adjacent)

Taxa (evidence): medaka (moderate), Gammarus pulex (moderate), hydra
Life stages: Adult (moderate)

Overall assessment:
This putative AOP is based on a few studies in aquatic species and biological plausability. It should be considered speculative and untested.

Domain of applicability:
Life Stage Applicability, Taxonomic Applicability, Sex Applicability
This AOP applies to organisms which rely on muscle contraction for feeding and/or predator avoidance. Embryonic stages may not be applicable.

Quantitative considerations:
Summary Table
Carbamazepine is an anti-epileptic drug which targets the alpha subunit of NaV1 channels, inhibiting the influx of sodium ions. Medaka exposed to 6.15 mg/L carbamazepine for 9 days showed slower swimming speed and increased time to feeding compared to controls (Nassef et al., 2010). This concentration was 10% of the 96 h LC50 determined in a previous study (Nassef et al., 2009). The amphipod gammarus pulex exposed to 10 ng/L carbamazepine for 1.5 h also had reduced swimming activity compared to controls (DeLange, 2006). Hydra attenuata exposed for 96 h to 50 mg/L carbamazepine had reduced feeding (Quinn et al., 2008).

Potential applications:
Behavioral responses, such as reduced foraging, may be more appropriate risk assessment endpoints than lethality because they occur, generally, at lower concentrations of toxicant than what is required for lethality (Scott and Sloman, 2004).

References:
De Lange, H. J., et al. (2006). "Behavioural responses of Gammarus pulex (Crustacea, Amphipoda) to low concentrations of pharmaceuticals." Aquat Toxicol 78(3): 209-216.
Nassef, M., et al. (2010). "In ovo nanoinjection of triclosan, diclofenac and carbamazepine affects embryonic development of medaka fish (Oryzias latipes)." Chemosphere 79(9): 966-973.
Quinn, B., et al. (2008). "An investigation into the acute and chronic toxicity of eleven pharmaceuticals (and their solvents) found in wastewater effluent on the cnidarian, Hydra attenuata." Science of The Total Environment 389(2–3): 306-314.
Scott, GR and KA Sloman. 2004. The effect of environmental pollutants on complex fish behavior: integrating behavioural and physiological indicators of toxicity. Aquatic Toxicology 68: 369-392.